Organism: Mus musculus
Source: Phospho.ELM

Substrates and sites (1):
- Pln (phospholamban): S16 YLTRSAIRRASTIEMPQQARQ; PMID 11694533

Kinase or kinase group: CaM-KII delta
